EC 1.3.1.93: very-long-chain enoyl-CoA reductase

Class: Oxidoreductases (EC 1.-.-.-) > Acting on the CH-CH group of donors (EC 1.3.-.-) > With NAD(+) or NADP(+) as acceptor (EC 1.3.1.-)
Reaction catalysed:
- a very-long-chain 2,3-saturated fatty acyl-CoA + NADP(+) = a very-long-chain (2E)-enoyl-CoA + NADPH + H(+)
Rhea reactions: a very-long-chain 2,3-saturated fatty acyl-CoA + NADP(+) = a very-long-chain (2E)-enoyl-CoA + NADPH + H(+) (RHEA:14473)
Comments:
- This is the fourth component of the elongase, a microsomal protein complex responsible for extending palmitoyl-CoA and stearoyl-CoA (and modified forms thereof) to very-long-chain acyl CoAs. cf. EC 2.3.1.199, EC 1.1.1.330 and EC 4.2.1.134.
- Formerly EC 2.3.1.119.
Pathways recorded on its proteins:
- Lipid metabolism; fatty acid biosynthesis (8)
- Lipid metabolism; sphingolipid metabolism (4)

Swiss-Prot proteins (8 in 8 organisms):
- Arabidopsis thaliana (Mouse-ear cress): ECR (Q9M2U2)
- Bos taurus (Bovine): TECR (Q3ZCD7)
- Caenorhabditis elegans: art-1 (Q9N5Y2)
- Dictyostelium discoideum (Social amoeba): gpsn2 (Q55C17)
- Homo sapiens (Human): TECR (Q9NZ01)
- Mus musculus (Mouse): Tecr (Q9CY27)
- Rattus norvegicus (Rat): Tecr (Q64232)
- Saccharomyces cerevisiae (strain ATCC 204508 / S288c) (Baker's yeast): TSC13 (Q99190)
